RHEA:51336: (5Z,8Z,11Z,14Z,17Z)-eicosapentaenoate + O2 = 8-hydroperoxy-(5Z,9E,11Z,14Z,17Z)-eicosapentaenoate

Left side:
- (5Z,8Z,11Z,14Z,17Z)-eicosapentaenoate [all-cis-5,8,11,14,17-icosapentaenoate]: CHEBI:58562; formula C20H29O2, charge -1; SMILES CC/C=C\C/C=C\C/C=C\C/C=C\C/C=C\CCCC(=O)[O-]
- O2 [dioxygen]: CHEBI:15379; formula O2, charge 0; SMILES O=O
Right side:
- 8-hydroperoxy-(5Z,9E,11Z,14Z,17Z)-eicosapentaenoate [(5Z,9E,11Z,14Z,17Z)-8-hydroperoxyicosapentaenoate]: CHEBI:134056; formula C20H29O4, charge -1; SMILES CC/C=C\C/C=C\C/C=C\C=C\C(C/C=C\CCCC(=O)[O-])OO
Reaction SMILES (left to right): CC/C=C\C/C=C\C/C=C\C/C=C\C/C=C\CCCC(=O)[O-].O=O>>CC/C=C\C/C=C\C/C=C\C=C\C(C/C=C\CCCC(=O)[O-])OO
Status: approved, chemically balanced.
General form of 1 reaction(s):
- (5Z,8Z,11Z,14Z,17Z)-eicosapentaenoate + O2 = (8R)-hydroperoxy-(5Z,9E,11Z,14Z,17Z)-eicosapentaenoate (RHEA:51412)

Literature: PMID:10559269
